References for The Rz/Rz1 Spanin1 (Rz(1)) Family (TC 1.M.1)
===========================================================

Berry, J., E.J. Summer, D.K. Struck, and R. Young. (2008). The final step in the phage infection cycle: the Rz and Rz1 lysis proteins link the inner and outer membranes. Mol. Microbiol. 70: 341-351.
Berry, J., M. Rajaure, T. Pang, and R. Young. (2012). The spanin complex is essential for lambda lysis. J. Bacteriol. 194: 5667-5674.
Khakhum, N., U. Yordpratum, A. Boonmee, U. Tattawasart, J.L. Rodrigues, and R.W. Sermswan. (2016). Identification of the Burkholderia pseudomallei bacteriophage ST79 lysis gene cassette. J Appl Microbiol. [Epub: Ahead of Print]
Kongari, R., M. Rajaure, J. Cahill, E. Rasche, E. Mijalis, J. Berry, and R. Young. (2018). Phage spanins: diversity, topological dynamics and gene convergence. BMC Bioinformatics 19: 326.
Liu, P., X. Dong, X. Cao, Q. Xie, X. Huang, J. Jiang, H. Dai, Z. Tang, Y. Lin, S. Feng, and K. Luo. (2023). Identification of Three Campylobacter Lysins and Enhancement of Their Anti-Escherichia coli Efficacy Using Colicin-Based Translocation and Receptor-Binding Domain Fusion. Microbiol Spectr 11: e0451522. [Epub: Ahead of Print]
Rajaure, M., J. Berry, R. Kongari, J. Cahill, and R. Young. (2015). Membrane fusion during phage lysis. Proc. Natl. Acad. Sci. USA 112: 5497-5502.
Summer, E.J., J. Berry, T.A. Tran, L. Niu, D.K. Struck, and R. Young. (2007). Rz/Rz1 lysis gene equivalents in phages of Gram-negative hosts. J. Mol. Biol. 373: 1098-1112.